Organism: Nitrosomonas eutropha (strain DSM 101675 / C91 / Nm57)

Sub-pathway: AMP from IMP
Step 1 of 2: Adenylosuccinate synthetase, gene purA (Neut_0967), UniProt Q0AHF5, EC 6.3.4.4
  IMP + L-aspartate + GTP = N(6)-(1,2-dicarboxyethyl)-AMP + GDP + phosphate + 2 H(+) [RHEA:15753]
  Cofactors: Mg(2+)
  Location: Cytoplasm
  Function: Plays an important role in the de novo pathway of purine nucleotide biosynthesis. Catalyzes the first committed step in the biosynthesis of AMP from IMP.
  Evidence for the pathway: by sequence model

Pathway: AMP biosynthesis via de novo pathway (purine metabolism) in Nitrosomonas eutropha (strain DSM 101675 / C91 / Nm57).
